C-19 steroid 1alpha-hydroxylase
Rhea reaction RHEA:50340

Enzyme classification: EC 1.14.15.19, C-19 steroid 1alpha-hydroxylase
Equation: testosterone + 2 reduced [2Fe-2S]-[ferredoxin] + O2 + 2 H(+) = 1alpha-hydroxytestosterone + 2 oxidized [2Fe-2S]-[ferredoxin] + H2O
Participants:
- testosterone: CHEBI:17347; formula C19H28O2, charge 0; SMILES C[C@]12CC[C@H]3[C@@H](CCC4=CC(=O)CC[C@@]43C)[C@@H]1CC[C@@H]2O
- O2 [dioxygen]: CHEBI:15379; formula O2, charge 0; SMILES O=O
- 2 x reduced [2Fe-2S]-[ferredoxin]: GENERIC:10001; reactive part [2Fe-2S](1+) (CHEBI:33738)
- 2 x H(+) [hydron]: CHEBI:15378; formula H, charge 1; SMILES [H+]
- 1alpha-hydroxytestosterone [1α-hydroxytestosterone]: CHEBI:132358; formula C19H28O3, charge 0; SMILES C[C@]12CC[C@H]3[C@@H](CCC4=CC(=O)C[C@H](O)[C@@]43C)[C@@H]1CC[C@@H]2O
- H2O [water]: CHEBI:15377; formula H2O, charge 0; SMILES O
- 2 x oxidized [2Fe-2S]-[ferredoxin]: GENERIC:10000; reactive part [2Fe-2S](2+) (CHEBI:33737)
Reaction SMILES (left to right): [H][C@@]12CCC3=CC(=O)CC[C@]3(C)[C@@]1([H])CC[C@]1(C)[C@@H](O)CC[C@@]21[H].S1[Fe]S[Fe+]1.S1[Fe]S[Fe+]1.O=O.[H+].[H+]>>[H][C@@]12CCC3=CC(=O)C[C@H](O)[C@]3(C)[C@@]1([H])CC[C@]1(C)[C@@H](O)CC[C@@]21[H].S1[Fe+]S[Fe+]1.S1[Fe+]S[Fe+]1.[H]O[H]
Status: approved, chemically balanced.
Cross-references: MetaCyc RXN-17520; KEGG R11349

Enzymes curated in Swiss-Prot (1 proteins, 1 organisms):
- Sorangium cellulosum (strain So ce56) (Polyangium cellulosum (strain So ce56)): sce1588, C-19 steroid 1alpha-hydroxylase (A9FDB7; experimental; PMID:26478560, PMID:29509407)

Literature: PMID:19696019, PMID:26478560
